Myo-inositol degradation into acetyl-CoA in Bacillus cereus (strain AH820)

Class: Polyol metabolism

Sub-pathway: acetyl-CoA from myo-inositol
Step 2 of 7: Inosose dehydratase, gene iolE (BCAH820_2531), UniProt B7JPM4, EC 4.2.1.44
  scyllo-inosose = 3D-3,5/4-trihydroxycyclohexane-1,2-dione + H2O [RHEA:14065]
  Cofactors: glutathione, Co(2+), Mn(2+)
  Evidence for the pathway: by sequence model
Step 3 of 7: 3D-(3,5/4)-trihydroxycyclohexane-1,2-dione hydrolase, gene iolD (BCAH820_2530), UniProt B7JPM3, EC 3.7.1.22
  3D-3,5/4-trihydroxycyclohexane-1,2-dione + H2O = 5-deoxy-D-glucuronate + H(+) [RHEA:25836]
  Cofactors: Mg(2+), thiamine diphosphate
  Evidence for the pathway: by sequence model
